Pathway figure: Diagrammatic representation of the current hypothesis for changes in cerebral metabolic rates for glucose (CMRglc) after injury and ketosis among postnatal day 35 (PND35) and PND70 rats
Paper: The Effects of Age and Ketogenic Diet on Local Cerebral Metabolic Rates of Glucose after Controlled Cortical Impact Injury in Rats. Mayumi L. Prins, et al. J Neurotrauma. 2009 Jul;26(7):1083-1093. PMC2843133, FIG. 5

Caption: Diagrammatic representation of the current hypothesis for changes in cerebral metabolic rates for glucose (CMRglc) after injury and ketosis among postnatal day 35 (PND35) and PND70 rats. The normal glucose metabolic pathway is shown for both sham PND35 and PND70 standard-fed rats (A). Both PND35 and PND70 rats show similar decreases in CMRglc after controlled cortical impact (CCI) on standard diet. Increased glucose processing through the pentose phosphate pathway has only been determined in the PND70 age group (B). Injured PND35 animals maintained on the ketogenic (KG) diet showed a further decrease in CMRglc, which may be directly related to greater ketone metabolism, which contributes more to the acetylCoA pool and consequently inhibits pyruvate oxidation (C). It remains unclear at this time whether there is a threshold of pyruvate oxidation inhibition that alters glucose uptake. PND70 rats on the KG diet showed normalization of the CMRglc rates (D). In this case, while ketones are likely to be metabolized, there are normal rates of glucose uptake, which may be subsequently shunted to other pathways. It is hypothesized that the increased activities in alternative metabolic pathways may contribute to this glucose uptake and may result in detrimental byproducts after traumatic brain injury.
